Pathway figure: Recent Progress on Systems and Synthetic Biology of Diatoms for Improving Algal Productivity
Paper: Recent Progress on Systems and Synthetic Biology of Diatoms for Improving Algal Productivity. Jiwei Chen, et al. Front Bioeng Biotechnol. 2022;10:908804. PMC9136054, F2

Caption: The biosynthetic pathway of Fx and omega-3 polyunsaturated fatty acids in diatoms. Rectangles represent intermediates, and arrows represent biosynthetic pathways and active enzymes. (A) Fucoxanthin. The figure was adapted from a previous publication (). A dashed line represents the unknown biosynthetic process. (B) omega-3 polyunsaturated fatty acids. The figure was adapted from a previous publication () and only covers the pathway of omega-3 polyunsaturated fatty acids. Abbreviations: IPP, isopentenyl pyrophosphate; DMAPP, dimethylallyl diphosphate; PSY, phytoene synthase; GGPPS, geranylgeranyl pyrophosphate synthase; GGPP, geranylgeranyl diphosphate; PDS, phytoene desaturase; ZDS, ζ-carotene desaturase; CRISO, carotenoid isomerase; LCYB, lycopene β-cyclase; Zx, zeaxanthin; ZEP1, ZEP2, and ZEP3, three types of Zea epoxidase; VDE, violaxanthin de-epoxidase; Vx, violaxanthin; VDL, violaxanthin de-epoxidase-like proteins; Nx, neoxanthin; Ddx, diadinoxanthin; Dtx, diatoxanthin.
